Selenocysteinyl-tRNA(Sec) biosynthesis in Chlorobium chlorochromatii (strain CaD3)

Class: Aminoacyl-tRNA biosynthesis

Sub-pathway: L-seryl-tRNA(Sec) from L-serine and tRNA(Sec)
Step 1 of 1: Serine--tRNA ligase, gene serS (Cag_0695), UniProt Q3ASQ9, EC 6.1.1.11
  tRNA(Ser) + L-serine + ATP = L-seryl-tRNA(Ser) + AMP + diphosphate + H(+) [RHEA:12292]
  tRNA(Sec) + L-serine + ATP = L-seryl-tRNA(Sec) + AMP + diphosphate + H(+) [RHEA:42580]
  Location: Cytoplasm
  Evidence for the pathway: by sequence model
